Ligand: [3H]rimonabant
Type: synthetic organic

Targets:
CB1 receptor [Cnr1] (antagonist; pKd 8.9-10.0; rat; PMID 8614277, 8733746, 8978752, 8987831, 8981483, 9316881, 9536023)
GPR55 [GPR55] (agonist, partial agonist; human; PMID 17876302)